Reaction: D-tagatofuranose 6-phosphate (MNXM1107945) + H(+) (MNXM1) + ADP (MNXM40333) = ATP (MNXM3) + D-tagatofuranose (MNXM4557)
Mass and charge balanced.
Compounds:
- D-tagatofuranose 6-phosphate (MNXM1107945; chebi:58695), C6H11O9P, charge -2, SMILES O=P([O-])([O-])OC[C@H]1OC(O)(CO)[C@@H](O)[C@H]1O
- H(+) (MNXM1; mnx:PROTON), H, charge 1, SMILES [H+]
- ADP (MNXM40333; chebi:456216), C10H12N5O10P2, charge -3, SMILES NC1=NC=NC2=C1N=CN2[C@@H]1O[C@H](COP(=O)([O-])OP(=O)([O-])[O-])[C@@H](O)[C@H]1O
- ATP (MNXM3; chebi:30616), C10H12N5O13P3, charge -4, SMILES NC1=NC=NC2=C1N=CN2[C@@H]1O[C@H](COP(=O)([O-])OP(=O)([O-])OP(=O)([O-])[O-])[C@@H](O)[C@H]1O
- D-tagatofuranose (MNXM4557; chebi:49088), C6H12O6, charge 0, SMILES OC[C@H]1OC(O)(CO)[C@@H](O)[C@H]1O

The same reaction in each source database:
- MetaCyc: D-tagatofuranose + ATP => H+ + D-tagatofuranose 6-phosphate + ADP
- ModelSEED: ATP + D-tagatofuranose = ADP + H+ + D-Tagatose 6-phosphate

Names: tagatose kinase
EC numbers: 2.7.1.101 (tagatose kinase)
Source identifiers: MetaCyc TAGATOSE-KINASE-RXN, ModelSEED rxn42776
MetaNetX MNXR123898
